RHEA:53000: 17beta-hydroxy-5alpha-androstan-3-one + UDP-alpha-D-glucuronate = 5alpha-dihydrotestosterone 17-O-(beta-D-glucuronate) + UDP + H(+)

Left side:
- 17beta-hydroxy-5alpha-androstan-3-one [17β-hydroxy-5α-androstan-3-one]: CHEBI:16330; formula C19H30O2, charge 0; SMILES C[C@]12CCC(=O)C[C@@H]1CC[C@@H]1[C@@H]2CC[C@]2(C)[C@@H](O)CC[C@@H]12
- UDP-alpha-D-glucuronate [UDP-α-D-glucuronate(3−)]: CHEBI:58052; formula C15H19N2O18P2, charge -3; SMILES O=C([O-])[C@H]1O[C@H](OP(=O)([O-])OP(=O)([O-])OC[C@H]2O[C@@H](n3ccc(=O)[nH]c3=O)[C@H](O)[C@@H]2O)[C@H](O)[C@@H](O)[C@@H]1O
Right side:
- 5alpha-dihydrotestosterone 17-O-(beta-D-glucuronate) [5α-dihydrotestosterone 17-O-(β-D-glucuronide)(1−)]: CHEBI:136914; formula C25H37O8, charge -1; SMILES C[C@]12CCC(=O)C[C@@H]1CC[C@@H]1[C@@H]2CC[C@]2(C)[C@@H](O[C@@H]3O[C@H](C(=O)[O-])[C@@H](O)[C@H](O)[C@H]3O)CC[C@@H]12
- UDP [UDP(3−)]: CHEBI:58223; formula C9H11N2O12P2, charge -3; SMILES O=c1ccn([C@@H]2O[C@H](COP(=O)([O-])OP(=O)([O-])[O-])[C@@H](O)[C@H]2O)c(=O)[nH]1
- H(+) [hydron]: CHEBI:15378; formula H, charge 1; SMILES [H+]
Reaction SMILES (left to right): [H][C@@]12CC[C@]3([H])[C@]([H])(CC[C@]4(C)[C@@H](O)CC[C@@]34[H])[C@@]1(C)CCC(=O)C2.O=C1C=CN([C@@H]2O[C@H](COP(=O)([O-])OP(=O)([O-])O[C@H]3O[C@H](C(=O)[O-])[C@@H](O)[C@H](O)[C@H]3O)[C@@H](O)[C@H]2O)C(=O)N1>>[H][C@@]12CC[C@]3([H])[C@]([H])(CC[C@]4(C)[C@@H](O[C@@H]5O[C@H](C(=O)[O-])[C@@H](O)[C@H](O)[C@H]5O)CC[C@@]34[H])[C@@]1(C)CCC(=O)C2.O=C1C=CN([C@@H]2O[C@H](COP(=O)([O-])OP(=O)([O-])[O-])[C@@H](O)[C@H]2O)C(=O)N1.[H+]
Status: approved, chemically balanced.
Gene Ontology function: GO:0015020 glucuronosyltransferase activity
Specific form of: alcohol glucuronate acceptor + UDP-alpha-D-glucuronate = a beta-D-glucuronoside + UDP + H(+) (RHEA:63692)

Enzymes curated in Swiss-Prot (7 proteins, 3 organisms):
- Homo sapiens (Human): UGT2B17, UDP-glucuronosyltransferase 2B17 (O75795; physiological direction left-to-right; experimental; PMID:16595710); UGT2B15, UDP-glucuronosyltransferase 2B15 (P54855; physiological direction left-to-right; experimental; PMID:16595710); UGT1A8, UDP-glucuronosyltransferase 1A8 (Q9HAW9; physiological direction left-to-right; experimental; PMID:16595710)
- Mus musculus (Mouse): Ugt2b17, UDP-glucuronosyltransferase 2B17 (P17717; physiological direction left-to-right; by similarity)
- Rattus norvegicus (Rat): Ugt2b17, UDP-glucuronosyltransferase 2B17 (P08542; physiological direction left-to-right; by similarity); Ugt2b15, UDP-glucuronosyltransferase 2B15 (P36511; physiological direction left-to-right; by similarity); Ugt1a8, UDP-glucuronosyltransferase 1A8 (Q64634; physiological direction left-to-right; by similarity)

Literature: PMID:16595710
